kotanin/isocotanin A biosynthetic gene cluster (FunBGCs FBGC00242)

Organism: Aspergillus alliaceus DSM 813
Core enzymes: NR-PKS

Genes, in cluster order
- bicC (ASA_0001; ALG03239.1; 537 aa, +): cytochrome P450 monooxygenase BicC
- bicA (ASA_0002; ALG03240.1; 286 aa, +): methyltransferase BicA
- bicB (ASA_0003; ALG03241.1; 413 aa, -): methyltransferase BicB
- bicS (ASA_0004; ALG03242.1; 1747 aa, +): polyketide synthase BicS

References: PMID 26389790, doi:10.1021/jacs.5b06776